Carbenicillin
KEGG drug group DG00519

Class:
Antibacterial
DG01710  beta-Lactam antibiotic
DG01713  Penicillin skeleton group
DG01480  Penicillin
DG01780  Extended spectrum penicillin

Members:
D07614  Carbenicillin (INN)
D02190  Carbenicillin disodium (USP); Carbenicillin sodium (JAN)
D03387  Carbenicillin potassium (USAN)

Comment:
ATC code: J01CA03
